A KEGG ortholog group

Functional classification
- KEGG Orthology (KO) > Brite Hierarchies > Protein families: genetic information processing > Chromosome and associated proteins
- Chromosome and associated proteins > Eukaryotic type > Centrosome formation proteins > Centrosome duplication proteins > Regulators of centriole replication

The ortholog described above: obg-like ATPase 1
KEGG ortholog K19788
Symbol: OLA1

Genes in model organisms
- Homo sapiens (human): OLA1
- Mus musculus (house mouse): Ola1
- Drosophila melanogaster (fruit fly): CG1354
- Caenorhabditis elegans (nematode): ola-1
- Saccharomyces cerevisiae (budding yeast): OLA1, YLF2
- Arabidopsis thaliana (thale cress): AT1G30580, AT1G56050
- Rattus norvegicus (rat): Ola1
- Danio rerio (zebrafish): ola1
- Schizosaccharomyces pombe (fission yeast): SPOM_SPAC27E2.03C
- Oryza sativa japonica (Japanese rice): OsJ_26368, 9269534

Cross-references
- COG: COG0012

References
- Matsuzawa A et al. The BRCA1/BARD1-interacting protein OLA1 functions in centrosome regulation. Mol Cell 53:101-14 (2014) doi:10.1016/j.molcel.2013.10.028
